isopentenyladenine-9-N-glucoside (cpd24517) in ModelSEED biochemistry

formula C16H23N5O5, charge 0, mass 365.0; SMILES CC(C)=CCNc1ncnc2c1ncn2[C@H]1O[C@H](CO)[C@@H](O)[C@H](O)[C@H]1O; InChIKey XEHLLUQVSRLWMH-HMXKMONRSA-N

MetaCyc CPD-4603

Formed in:
- N6-Dimethylallyladenine + UDP-GLUCOSE <=> UDP + H+ + isopentenyladenine-9-N-glucoside (rxn23988, EC 2.4.1.-)
- UDP-glucose + N6-Dimethylallyladenine <=> UDP + H+ + isopentenyladenine-9-N-glucoside (rxn23989, EC 2.4.1.-)